Mcm3ap (MGI:MGI:1930089)
GO-CAM causal activity model. Organism: Mus musculus.

Other statements:
- Mcm3ap (located in cytoplasm) [direct assay: PMID 10733502]
- Mcm3ap (located in nucleus) [direct assay: PMID 10733502]